Relations of Homo sapiens BPIFB9P in Comparative Toxicogenomics Database, through Pathway Commons

BPIFB9P is affected by aristolochic acid A [PMID 33212167].